Tetraethylammonium
Rattus norvegicus, Comparative Toxicogenomics Database, MeSH D019789

Tetraethylammonium results in increased phosphorylation of protein:
- Mapk1, Mapk3 (PMID 35137321)

Interactions in context:
- Tetraethylammonium promotes the reaction [CRH protein results in increased secretion of Adrenocorticotropic Hormone] (PMID 18835572)
- 1-Methyl-4-phenylpyridinium affects the reaction [SLC22A1 protein results in increased uptake of Tetraethylammonium] (PMID 12440152)
- Chlorpheniramine affects the reaction [SLC22A1 protein results in increased uptake of Tetraethylammonium] (PMID 12440152)
- Disopyramide affects the reaction [SLC22A1 protein results in increased uptake of Tetraethylammonium] (PMID 12440152)
- Dopamine affects the reaction [SLC22A1 protein results in increased uptake of Tetraethylammonium] (PMID 12440152)
- Progesterone inhibits the reaction [SLC22A1 protein results in increased uptake of Tetraethylammonium] (PMID 9830022)
- SLC22A1 protein results in increased uptake of Tetraethylammonium (PMID 12440152, 16006492, 9830022)
- Tetraethylammonium inhibits the reaction [SLC22A1 protein results in increased uptake of 1-Methyl-4-phenylpyridinium] (PMID 16142924)
- 1-Methyl-4-phenylpyridinium affects the reaction [SLC22A2 protein results in increased uptake of Tetraethylammonium] (PMID 12440152)
- Chlorpheniramine affects the reaction [SLC22A2 protein results in increased uptake of Tetraethylammonium] (PMID 12440152)
- Corticosterone inhibits the reaction [SLC22A2 protein results in increased uptake of Tetraethylammonium] (PMID 9830022)
- Desoxycorticosterone inhibits the reaction [SLC22A2 protein results in increased uptake of Tetraethylammonium] (PMID 9830022)
- Disopyramide affects the reaction [SLC22A2 protein results in increased uptake of Tetraethylammonium] (PMID 12440152)
- Dopamine affects the reaction [SLC22A2 protein results in increased uptake of Tetraethylammonium] (PMID 12440152)
- Estradiol affects the reaction [SLC22A2 protein results in increased uptake of Tetraethylammonium] (PMID 9830022)
- Progesterone inhibits the reaction [SLC22A2 protein results in increased uptake of Tetraethylammonium] (PMID 9830022)
- SLC22A2 protein results in increased uptake of Tetraethylammonium (PMID 12440152, 16006492, 9830022)
- Testosterone inhibits the reaction [SLC22A2 protein results in increased uptake of Tetraethylammonium] (PMID 9830022)
- Corticosterone inhibits the reaction [SLC22A3 protein results in increased uptake of Tetraethylammonium] (PMID 9830022)
- Desoxycorticosterone inhibits the reaction [SLC22A3 protein results in increased uptake of Tetraethylammonium] (PMID 9830022)
- Dopamine affects the reaction [SLC22A3 protein results in increased uptake of Tetraethylammonium] (PMID 9830022)
- Estradiol inhibits the reaction [SLC22A3 protein results in increased uptake of Tetraethylammonium] (PMID 9830022)
- Norepinephrine affects the reaction [SLC22A3 protein results in increased uptake of Tetraethylammonium] (PMID 9830022)
- Papaverine inhibits the reaction [SLC22A3 protein results in increased uptake of Tetraethylammonium] (PMID 9830022)
- Progesterone inhibits the reaction [SLC22A3 protein results in increased uptake of Tetraethylammonium] (PMID 9830022)
- SLC22A3 protein results in increased uptake of Tetraethylammonium (PMID 9830022)
- Testosterone inhibits the reaction [SLC22A3 protein results in increased uptake of Tetraethylammonium] (PMID 9830022)
- Tetraethylammonium inhibits the reaction [SLC22A3 protein results in increased uptake of 1-Methyl-4-phenylpyridinium] (PMID 9830022)
- 1-Methyl-4-phenylpyridinium inhibits the reaction [SLC22A5 protein results in increased uptake of Tetraethylammonium] (PMID 12644265)
- Carnitine inhibits the reaction [SLC22A5 protein results in increased uptake of Tetraethylammonium] (PMID 12644265)
- SLC22A5 protein results in increased uptake of Tetraethylammonium (PMID 12644265)
- Tetraethylammonium inhibits the reaction [SLC22A5 protein results in increased uptake of Carnitine] (PMID 12644265)
- Tetraethylammonium inhibits the reaction [SLC47A1 protein affects the uptake of Paraquat] (PMID 17495125)

Effects on cell and tissue processes:
- Tetraethylammonium results in increased activation of protein kinase B activity, in Hippocampus (PMID 35137321)
- Tetraethylammonium results in increased AMPA selective glutamate receptor signaling pathway, in Hippocampus (PMID 35137321)
- Tetraethylammonium inhibits the reaction [2,2'-dipyridyl disulfide results in increased apoptotic process], in Embryonic Structures, Prosencephalon, Neurons, Cells, Cultured (PMID 11331359)
- Tetraethylammonium inhibits the reaction [ochratoxin A results in increased apoptotic process], in Kidney Tubules, Proximal, Cell Line (PMID 30120945)
- Tetraethylammonium inhibits the reaction [ochratoxin A results in decreased cell growth], in Kidney Tubules, Proximal, Cell Line (PMID 30120945)
- Tetraethylammonium inhibits the reaction [ochratoxin A results in increased cellular response to DNA damage stimulus], in Kidney Tubules, Proximal, Cell Line (PMID 30120945)
- Tetraethylammonium results in increased evoked excitatory postsynaptic potential, in CA1 Region, Hippocampal, Pyramidal Cells (PMID 34536444)
- Tetraethylammonium results in increased negative regulation of delayed rectifier potassium channel activity, in Heart Ventricles, Myocytes, Cardiac, Cells, Cultured (PMID 22975497)
- Tetraethylammonium results in increased positive regulation of long-term synaptic potentiation, in Hippocampus (PMID 35137321)
- Tetraethylammonium inhibits the reaction [Phenylephrine results in increased positive regulation of vasoconstriction], in Aorta (PMID 24842837)
- Tetraethylammonium inhibits the reaction [ochratoxin A results in increased reactive oxygen species biosynthetic process], in Kidney Tubules, Proximal, Cell Line (PMID 30120945)
- Tetraethylammonium promotes the reaction [Acetylcholine results in increased smooth muscle contraction], in Urinary Bladder, Muscle, Smooth (PMID 35498220)
- Tetraethylammonium promotes the reaction [lead acetate inhibits the reaction [Acetylcholine results in increased smooth muscle contraction]], in Urinary Bladder, Muscle, Smooth (PMID 35498220)
- Tetraethylammonium affects the reaction [Aluminum Chloride promotes the reaction [Phenylephrine results in increased vasoconstriction]], in Aorta (PMID 28826906)
- Tetraethylammonium inhibits the reaction [Formaldehyde inhibits the reaction [Norepinephrine results in increased vasoconstriction]], in Aorta, Thoracic (PMID 30974163)
- Tetraethylammonium inhibits the reaction [nothofagin inhibits the reaction [Phenylephrine results in increased vasoconstriction]], in Kidney (PMID 32554038)
- Tetraethylammonium promotes the reaction [Phenylephrine results in increased vasoconstriction], in Aorta (PMID 28826906)
- Tetraethylammonium inhibits the reaction [Antigens, Helminth affects the reaction [[Antigens, Bacterial co-treated with Antigens, Helminth] affects the reaction [Nitroprusside results in increased vasodilation]]], in Nasal Septum, Veins (PMID 21108952)
- Tetraethylammonium inhibits the reaction [tempol results in increased vasodilation], in Mesenteric Arteries (PMID 16216988)
- Tetraethylammonium inhibits the reaction [Resveratrol results in decreased vein smooth muscle contraction], in Portal Vein (PMID 23296904)
- Tetraethylammonium promotes the reaction [sparsentan results in decreased voltage-gated potassium channel activity], in Pituitary Gland, Cell Line, Tumor (PMID 35052766)
